Mitochondrial fusion/fission and autophagy in endoplasmic reticulum (ER), mitochondria, and mitochondria-associated ER membranes (MAMs)
The role of mitochondria-endoplasmic reticulum crosstalk in colorectal cancer. Lanshu Xiao, et al. Genes Dis. 2026 Jan;13(1). PMC12509762, F4

Mitochondrial fusion/fission and autophagy in endoplasmic reticulum (ER), mitochondria, and mitochondria-associated ER membranes (MAMs). (A) Mitochondrial fusion/fission and autophagy in physiology. Dynamin-related protein 1 (DRP1), mitochondrial dynamics proteins of 49/51 kDa (MiD49/51), mitochondrial fission factor (MFF), and mitochondrial fission protein 1 (FIS1) encircle the scission sites, leading to mitochondrial fission. Mitochondrial fusion protein 2 (MFN2), mitoguardin, and optic atrophy protein 1 (OPA1) participate in mitochondrial fusion. Autophagy-related protein 14 (ATG14) and ATG5 recruit to the MAMs during mitochondrial autophagy. The interaction between FUN14 domain-containing 1 (FUNDC1) and DRP1 promotes mitochondrial division and mitophagy. MFN2, inositol 1,4,5-trisphosphate receptor (IP3R), and phosphofurin acidic cluster sorting protein 2 (PACS2) can interact with autophagy regulatory proteins to promote membrane structure recycling. Vesicle-associated membrane protein-associated protein B (VAPB)-protein tyrosine phosphatase interacting protein 51 (PTPI51) regulates mitochondrial autophagy by modulating the tethering. (B) Mitochondrial fusion/fission and mitophagy and therapy targets in colorectal cancer (CRC). Sodium butyrate (NaBt) down-regulates the expression of DRP1 and inhibits the progression of CRC. Down-regulation of MFN2 by miR-17-5p impairs mitochondrial fusion, ultimately leading to 5-fluorouracil resistance in CRC cells. In human CRC tissues, PTEN-induced putative kinase 1 (PINK1)/Parkin expression is down-regulated. δ-valerobetaine (δVB) and aloe gel glucomannan (AGP) induce mitochondrial apoptosis through the PINK1/Parkin mitophagy pathway. Tanshinone IIA (Tan IIA) promotes apoptosis in CRC cells by inhibiting Parkin-mediated mitochondrial autophagy. Cirsiliol inhibits CRC cell proliferation by disrupting mitochondrial morphology and reducing levels of mitophagy-related proteins, including PINK1, Parkin, and FUNDC1. The non-coding RNA piR-823 interacts with PINK1 to inhibit mitochondrial autophagy and cell apoptosis in CRC. The orange figure indicates overexpression. The blue figure indicates underexpression

Text mining of the figure suggests these Homo sapiens genes: PACS2, ATG14, MFN2, ATG5, FUNDC1, VAPB, PINK1, OPA1, FIS1, MFF, PTEN
